Relations of Homo sapiens AQP9 in Comparative Toxicogenomics Database, through Pathway Commons (part 3 of 5)
Gene-to-gene relations here were derived automatically, often by joining two papers through a shared chemical. They need not mean that one gene acts on the other.

AQP9 changes the state of KATNBL1 [PMID 11972053, 19341753, 32406909]; KBTBD2 [PMID 11972053, 19341753, 32406909]; KCMF1 [PMID 11972053, 19341753, 32406909]; KCNH5 [PMID 11972053, 19341753, 32406909]; KCNQ2 [PMID 11972053, 19341753, 32406909]; KCNV1 [PMID 11972053, 19341753, 32406909]; KCTD12 [PMID 11972053, 19341753, 32406909]; KCTD5 [PMID 15336539, 16968895, 19100828, 23563754, 25953102, 26598702]; KCTD6 [PMID 11972053, 19341753, 32406909]; KCTD8 [PMID 11972053, 19341753, 32406909]; KCTD9 [PMID 15336539, 16968895, 19100828, 23563754, 25953102, 26598702]; KDELR1 [PMID 11972053, 19341753, 32406909]; KDM3A [PMID 11972053, 19341753, 32406909]; KDM3B [PMID 11972053, 19341753, 32406909]; KDM4A [PMID 11972053, 19341753, 32406909]; KDM5C [PMID 11972053, 19341753, 32406909]; KDM7A [PMID 11972053, 19341753, 32406909]; KHK [PMID 15336539, 16968895, 19100828, 23563754, 25953102, 26598702]; KIAA0232 [PMID 11972053, 19341753, 32406909]; KIAA1217 [PMID 11972053, 19341753, 32406909]; KIAA1549 [PMID 11972053, 19341753, 32406909]; KIAA1671 [PMID 11972053, 19341753, 32406909]; KIDINS220 [PMID 11972053, 19341753, 32406909]; KIF11 [PMID 11972053, 19341753, 32406909]; KIF13A [PMID 11972053, 19341753, 32406909].
AQP9 changes the state of KIF13B [PMID 11972053, 19341753, 32406909]; KIF14 [PMID 11972053, 19341753, 32406909]; KIF15 [PMID 11972053, 19341753, 32406909]; KIF16B [PMID 11972053, 19341753, 32406909]; KIF18A [PMID 11972053, 19341753, 32406909]; KIF18B [PMID 11972053, 19341753, 32406909]; KIF1B [PMID 11972053, 19341753, 32406909]; KIF1C [PMID 11972053, 19341753, 32406909]; KIF20A [PMID 11972053, 19341753, 32406909]; KIF20B [PMID 11972053, 19341753, 32406909]; KIF23 [PMID 11972053, 19341753, 32406909]; KIF2C [PMID 11972053, 19341753, 32406909]; KIF3B [PMID 11972053, 19341753, 32406909]; KIF3C [PMID 11972053, 19341753, 32406909]; KIF4A [PMID 11972053, 19341753, 32406909]; KIFC1 [PMID 11972053, 19341753, 32406909]; KIT [PMID 15336539, 16968895, 19100828, 23563754, 25953102, 27793025]; KIZ [PMID 11972053, 19341753, 32406909]; KLF11 [PMID 11972053, 19341753, 32406909]; KLF12 [PMID 11972053, 19341753, 32406909]; KLF3 [PMID 11972053, 19341753, 32406909]; KLHL14 [PMID 15336539, 16968895, 19100828, 23563754, 25953102, 26598702]; KLHL24 [PMID 11972053, 19341753, 32406909]; KLHL32 [PMID 15336539, 16968895, 19100828, 23563754, 25953102, 26598702]; KLK3 [PMID 15336539, 16968895, 19100828, 19131511, 23563754, 25953102].
AQP9 changes the state of KMT2A [PMID 11972053, 19341753, 32406909]; KMT2B [PMID 11972053, 19341753, 32406909]; KMT2C [PMID 11972053, 19341753, 32406909]; KMT2D [PMID 11972053, 19341753, 32406909]; KMT2E-AS1 [PMID 11972053, 19341753, 32406909]; KNL1 [PMID 11972053, 19341753, 32406909]; KNSTRN [PMID 11972053, 19341753, 32406909]; KNTC1 [PMID 11972053, 19341753, 32406909]; KPNA2 [PMID 15336539, 16968895, 19080345, 19100828, 23563754, 25953102]; KRAS [PMID 11972053, 19341753, 31009485]; KRCC1 [PMID 11972053, 19341753, 32406909]; KRT10 [PMID 11972053, 19341753, 32406909]; KRT17 [PMID 11972053, 19341753, 32406909]; KRT20 [PMID 11972053, 19341753, 32406909]; KRT34 [PMID 11972053, 19341753, 32406909]; KRT75 [PMID 11972053, 19341753, 32406909]; KRTAP19-1 [PMID 15336539, 16968895, 19100828, 23563754, 25953102, 26598702]; KSR1 [PMID 11972053, 19341753, 32406909]; KSR2 [PMID 11972053, 19341753, 32406909]; KTN1-AS1 [PMID 11972053, 19341753, 32406909]; L2HGDH [PMID 11972053, 19341753, 32406909]; LACTB2 [PMID 11972053, 19341753, 32406909]; LAMA5 [PMID 11972053, 19341753, 32406909]; LAMTOR2 [PMID 11972053, 19341753, 32406909]; LAMTOR4 [PMID 11972053, 19341753, 32406909].
AQP9 changes the state of LANCL1 [PMID 11972053, 19341753, 32406909]; LAP3 [PMID 11972053, 19341753, 32406909]; LARS1 [PMID 11972053, 19341753, 32406909]; LARS2 [PMID 11972053, 19341753, 32406909]; LASP1 [PMID 15336539, 16968895, 19100828, 23563754, 25953102, 26598702]; LATS2 [PMID 11972053, 19341753, 32406909]; LDHA [PMID 11972053, 19341753, 32406909]; LDHB [PMID 11972053, 19341753, 32406909]; LEMD3 [PMID 11972053, 19341753, 32406909]; LGALS1 [PMID 11972053, 19341753, 32406909]; LGALS3 [PMID 11972053, 19341753, 32406909]; LGALSL [PMID 15336539, 16968895, 19100828, 23563754, 25953102, 26598702]; LIMA1 [PMID 11972053, 19341753, 32406909]; LIMD1 [PMID 11972053, 15336539, 16968895, 19100828, 19341753, 23563754 and 3 more]; LIMS1 [PMID 11972053, 19341753, 32406909]; LIN52 [PMID 11972053, 19341753, 32406909]; LIN54 [PMID 11972053, 19341753, 32406909]; LIN9 [PMID 11972053, 19341753, 32406909]; LINC00163 [PMID 11972053, 19341753, 32406909]; LINC00499 [PMID 11972053, 19341753, 32406909]; LINC00523 [PMID 11972053, 19341753, 32406909]; LINC00965 [PMID 11972053, 19341753, 32406909]; LINC01089 [PMID 11972053, 19341753, 32406909]; LINC01111 [PMID 11972053, 19341753, 32406909]; LINC01118 [PMID 11972053, 19341753, 32406909].
AQP9 changes the state of LINC01441 [PMID 11972053, 19341753, 32406909]; LINC01446 [PMID 11972053, 19341753, 32406909]; LINC02315 [PMID 11972053, 19341753, 32406909]; LITAF [PMID 15336539, 16968895, 19100828, 23563754, 25953102, 26598702]; LLGL2 [PMID 11972053, 19341753, 32406909]; LLPH [PMID 11972053, 19341753, 32406909]; LMNB1 [PMID 11972053, 19341753, 32406909]; LMO7 [PMID 11972053, 19341753, 32406909]; LMTK2 [PMID 11972053, 19341753, 32406909]; LNX1 [PMID 11972053, 19341753, 32406909]; LONP1 [PMID 11972053, 19341753, 32406909]; LPAR4 [PMID 15336539, 16968895, 19100828, 23563754, 25953102, 26598702]; LPCAT1 [PMID 11972053, 19341753, 32406909]; LPIN2 [PMID 11972053, 19341753, 32406909]; LPXN [PMID 11972053, 19341753, 32406909]; LRATD2 [PMID 11972053, 19341753, 32406909]; LRBA [PMID 11972053, 19341753, 32406909]; LRCH1 [PMID 11972053, 19341753, 32406909]; LRCH3 [PMID 11972053, 19341753, 32406909]; LRP1 [PMID 11972053, 19341753, 32406909]; LRPPRC [PMID 11972053, 19341753, 32406909]; LRR1 [PMID 11972053, 19341753, 32406909]; LRRK1 [PMID 11972053, 15336539, 16968895, 19100828, 19341753, 23563754 and 3 more]; LSM1 [PMID 11972053, 19341753, 32406909]; LSM10 [PMID 11972053, 19341753, 32406909].
AQP9 changes the state of LSM12 [PMID 15336539, 16968895, 19100828, 23563754, 25953102, 26598702]; LSM14A [PMID 11972053, 19341753, 32406909]; LSM14B [PMID 11972053, 19341753, 32406909]; LSM3 [PMID 11972053, 19341753, 32406909]; LSM4 [PMID 11972053, 19341753, 32406909]; LSM5 [PMID 11972053, 19341753, 32406909]; LSM6 [PMID 11972053, 19341753, 32406909]; LSM8 [PMID 11972053, 19341753, 32406909]; LTA4H [PMID 11972053, 19341753, 32406909]; LTBP2 [PMID 11972053, 19341753, 32406909]; LTN1 [PMID 11972053, 19341753, 32406909]; LUC7L2 [PMID 11972053, 19341753, 32406909]; LUZP1 [PMID 11972053, 19341753, 32406909]; LY96 [PMID 11972053, 19341753, 32406909]; LYPLA2 [PMID 15336539, 16968895, 19100828, 23563754, 25953102, 26598702]; LYSET [PMID 11972053, 19341753, 32406909]; LYSMD3 [PMID 11972053, 19341753, 32406909]; MACF1 [PMID 11972053, 19341753, 32406909]; MAD2L1 [PMID 11972053, 19341753, 32406909]; MAD2L1BP [PMID 11972053, 19341753, 32406909]; MAD2L2 [PMID 11972053, 19341753, 32406909]; MAGI1 [PMID 11972053, 19341753, 32406909]; MAGOHB [PMID 11972053, 19341753, 32406909]; MALSU1 [PMID 11972053, 19341753, 32406909]; MAN2A1 [PMID 11972053, 19341753, 32406909].
AQP9 changes the state of MANF [PMID 11972053, 19341753, 32406909]; MAP1B [PMID 11972053, 19341753, 32406909]; MAP1LC3B [PMID 15336539, 16968895, 19100828, 23563754, 25953102, 30677399]; MAP2K2 [PMID 15336539, 16968895, 19100828, 23563754, 25953102, 26598702]; MAP2K4 [PMID 11972053, 19341753, 32406909]; MAP3K20 [PMID 11972053, 19341753, 32406909]; MAP3K21 [PMID 11972053, 19341753, 32406909]; MAP3K3 [PMID 11972053, 19341753, 32406909]; MAP3K4 [PMID 11972053, 19341753, 32406909]; MAP3K8 [PMID 11972053, 19341753, 32406909]; MAP4K3 [PMID 11972053, 19341753, 32406909]; MAP4K4 [PMID 11972053, 19341753, 32406909]; MAPK1 [PMID 11972053, 19341753, 32406909]; MAPK11 [PMID 15336539, 16968895, 19100828, 23563754, 25953102, 26598702]; MAPK8 [PMID 11972053, 19341753, 32406909]; MAPK8IP1 [PMID 15336539, 16968895, 18566239, 19100828, 23563754, 25953102]; MAPK8IP3 [PMID 11972053, 19341753, 32406909]; MAPK9 [PMID 11972053, 19341753, 22366412]; MAPKBP1 [PMID 11972053, 19341753, 32406909]; MARCHF1 [PMID 11972053, 19341753, 32406909]; MARCHF5 [PMID 11972053, 19341753, 32406909]; MARF1 [PMID 11972053, 19341753, 32406909]; MARK2P9 [PMID 11972053, 19341753, 32406909]; MARK3 [PMID 11972053, 19341753, 32406909]; MAST4 [PMID 11972053, 19341753, 32406909].
AQP9 changes the state of MAT2B [PMID 15336539, 16968895, 19100828, 23563754, 25953102, 26598702]; MAU2 [PMID 11972053, 19341753, 32406909]; MAVS [PMID 11972053, 19341753, 32406909]; MBNL1 [PMID 11972053, 19341753, 32406909]; MBP [PMID 11972053, 19341753, 32406909]; MBTPS1 [PMID 11972053, 19341753, 32406909]; MCL1 [PMID 15336539, 16968895, 19100828, 23563754, 24956101, 25953102]; MCM2 [PMID 15336539, 16968895, 19100828, 23563754, 25953102, 26598702]; MCM3AP [PMID 11972053, 19341753, 32406909]; MCM6 [PMID 11972053, 19341753, 32406909]; MCM7 [PMID 15336539, 16968895, 19100828, 23563754, 25953102, 26598702]; MCRIP2 [PMID 11972053, 19341753, 32406909]; MCTP1 [PMID 11972053, 19341753, 32406909]; MDC1 [PMID 11972053, 19341753, 32406909]; MDFI [PMID 15336539, 16968895, 19100828, 23563754, 25953102, 26598702]; MDH1 [PMID 11972053, 15336539, 16968895, 19100828, 19341753, 23563754 and 3 more]; MDH2 [PMID 11972053, 19341753, 32406909]; MDM2 [PMID 11972053, 19341753, 30177839, 32406909]; MEAF6 [PMID 11972053, 19341753, 32406909]; MECR [PMID 11972053, 19341753, 32406909]; MED1 [PMID 15336539, 16968895, 19100828, 23563754, 25953102, 26598702]; MED10 [PMID 11972053, 19341753, 32406909]; MED12 [PMID 11972053, 19341753, 32406909]; MED12L [PMID 11972053, 19341753, 32406909]; MED13 [PMID 11972053, 19341753, 32406909].
AQP9 changes the state of MED13L [PMID 11972053, 19341753, 32406909]; MED14 [PMID 11972053, 19341753, 32406909]; MED21 [PMID 11972053, 19341753, 32406909]; MED23 [PMID 11972053, 19341753, 32406909]; MEF2A [PMID 11972053, 19341753, 32406909]; MEF2D [PMID 11972053, 19341753, 32406909]; MEGF6 [PMID 11972053, 19341753, 32406909]; MEIS1 [PMID 11972053, 19341753, 32406909]; MERTK [PMID 11972053, 19341753, 32406909]; MESD [PMID 15336539, 16968895, 19100828, 23563754, 25953102, 26598702]; MET [PMID 11972053, 19341753, 32406909]; METAP1 [PMID 15336539, 16968895, 19100828, 23563754, 25953102, 26598702]; METTL1 [PMID 15336539, 16968895, 19100828, 23563754, 25953102, 26598702]; METTL14 [PMID 11972053, 15336539, 16968895, 19100828, 19341753, 23563754 and 3 more]; METTL16 [PMID 11972053, 19341753, 32406909]; METTL26 [PMID 11972053, 19341753, 32406909]; METTL27 [PMID 11972053, 19341753, 32406909]; METTL6 [PMID 11972053, 19341753, 32406909]; METTL8 [PMID 11972053, 19341753, 32406909]; METTL9 [PMID 11972053, 19341753, 32406909]; MGAT5 [PMID 11972053, 19341753, 32406909]; MGMT [PMID 11972053, 19341753, 32406909]; MGST1 [PMID 11972053, 19341753, 32406909]; MGST3 [PMID 11972053, 19341753, 32406909]; MIB1 [PMID 11972053, 19341753, 32406909].
AQP9 changes the state of MICALL1 [PMID 11972053, 19341753, 32406909]; MICOS10 [PMID 11972053, 19341753, 32406909]; MICOS13 [PMID 11972053, 19341753, 32406909]; MICU1 [PMID 11972053, 19341753, 32406909]; MICU3 [PMID 11972053, 15336539, 16968895, 19100828, 19341753, 23563754 and 3 more]; MID1 [PMID 11972053, 19341753, 32406909]; MIEN1 [PMID 11972053, 19341753, 32406909]; MIF [PMID 11972053, 15336539, 16968895, 19100828, 19341753, 23563754 and 3 more]; MIGA1 [PMID 11972053, 19341753, 32406909]; MINK1 [PMID 11972053, 19341753, 32406909]; MIR103A1 [PMID 11972053, 19341753, 32406909]; MIR21 [PMID 11972053, 19341753, 22387281]; MIR34A [PMID 11972053, 19341753, 25281835]; MIR4435-2HG [PMID 11972053, 19341753, 32406909]; MIS18A [PMID 11972053, 19341753, 32406909]; MIS18BP1 [PMID 11972053, 19341753, 32406909]; MITF [PMID 11972053, 19341753, 32406909]; MIX23 [PMID 11972053, 19341753, 32406909]; MKI67 [PMID 11972053, 19341753, 32406909]; MKKS [PMID 11972053, 19341753, 32406909]; MKNK1 [PMID 15336539, 16968895, 19100828, 23563754, 25953102, 29042487]; MMAB [PMID 11972053, 19341753, 32406909]; MMADHC [PMID 11972053, 19341753, 32406909]; MMP1 [PMID 15336539, 16968895, 19100828, 21078271, 23253724, 23563754 and 1 more]; MMP2 [PMID 15336539, 15962302, 16968895, 18294404, 19100828, 21078271 and 7 more].
AQP9 changes the state of MMP9 [PMID 11972053, 15336539, 15962302, 16968895, 19100828, 19341753 and 5 more]; MND1 [PMID 11972053, 19341753, 32406909]; MOB1A [PMID 11972053, 19341753, 32406909]; MOCOS [PMID 11972053, 19341753, 32406909]; MOCS2 [PMID 11972053, 19341753, 32406909]; MORC3 [PMID 11972053, 19341753, 32406909]; MORF4L1 [PMID 11972053, 19341753, 32406909]; MORN2 [PMID 11972053, 19341753, 32406909]; MOSPD1 [PMID 11972053, 19341753, 32406909]; MOSPD2 [PMID 11972053, 19341753, 32406909]; MPDZ [PMID 11972053, 19341753, 32406909]; MPI [PMID 11972053, 19341753, 32406909]; MPP1 [PMID 11972053, 19341753, 32406909]; MREG [PMID 11972053, 19341753, 32406909]; MRM2 [PMID 11972053, 19341753, 32406909]; MRPL1 [PMID 11972053, 19341753, 32406909]; MRPL11 [PMID 11972053, 19341753, 32406909]; MRPL13 [PMID 11972053, 19341753, 32406909]; MRPL14 [PMID 11972053, 19341753, 32406909]; MRPL16 [PMID 11972053, 19341753, 32406909]; MRPL17 [PMID 11972053, 19341753, 32406909]; MRPL18 [PMID 11972053, 19341753, 32406909]; MRPL19 [PMID 11972053, 19341753, 32406909]; MRPL2 [PMID 11972053, 19341753, 32406909]; MRPL20 [PMID 11972053, 19341753, 32406909].
AQP9 changes the state of MRPL21 [PMID 11972053, 19341753, 32406909]; MRPL22 [PMID 11972053, 19341753, 32406909]; MRPL24 [PMID 11972053, 19341753, 32406909]; MRPL27 [PMID 11972053, 19341753, 32406909]; MRPL3 [PMID 11972053, 19341753, 32406909]; MRPL30 [PMID 11972053, 19341753, 32406909]; MRPL33 [PMID 11972053, 19341753, 32406909]; MRPL35 [PMID 11972053, 19341753, 32406909]; MRPL37 [PMID 11972053, 15336539, 16968895, 19100828, 19341753, 23563754 and 3 more]; MRPL39 [PMID 11972053, 19341753, 32406909]; MRPL40 [PMID 11972053, 19341753, 32406909]; MRPL41 [PMID 11972053, 19341753, 32406909]; MRPL42 [PMID 11972053, 19341753, 32406909]; MRPL44 [PMID 11972053, 19341753, 32406909]; MRPL45 [PMID 11972053, 19341753, 32406909]; MRPL47 [PMID 11972053, 19341753, 32406909]; MRPL48 [PMID 11972053, 19341753, 32406909]; MRPL50 [PMID 11972053, 19341753, 32406909]; MRPL51 [PMID 11972053, 19341753, 32406909]; MRPL52 [PMID 11972053, 19341753, 32406909]; MRPL53 [PMID 11972053, 19341753, 32406909]; MRPL55 [PMID 11972053, 19341753, 32406909]; MRPL58 [PMID 11972053, 19341753, 32406909]; MRPL9 [PMID 11972053, 19341753, 32406909]; MRPS10 [PMID 11972053, 19341753, 32406909].
AQP9 changes the state of MRPS11 [PMID 11972053, 19341753, 32406909]; MRPS15 [PMID 11972053, 19341753, 32406909]; MRPS16 [PMID 11972053, 19341753, 32406909]; MRPS17 [PMID 11972053, 19341753, 32406909]; MRPS18C [PMID 11972053, 19341753, 32406909]; MRPS2 [PMID 11972053, 19341753, 32406909]; MRPS21 [PMID 11972053, 19341753, 32406909]; MRPS22 [PMID 11972053, 19341753, 32406909]; MRPS23 [PMID 11972053, 19341753, 32406909]; MRPS28 [PMID 11972053, 19341753, 32406909]; MRPS30 [PMID 11972053, 19341753, 32406909]; MRPS33 [PMID 11972053, 19341753, 32406909]; MRPS35 [PMID 11972053, 19341753, 32406909]; MRPS5 [PMID 11972053, 19341753, 32406909]; MRPS9 [PMID 11972053, 19341753, 32406909]; MRRF [PMID 11972053, 19341753, 32406909]; MSANTD3-TMEFF1 [PMID 11972053, 19341753, 32406909]; MSH2 [PMID 15336539, 16968895, 19100828, 23563754, 25953102, 26598702]; MSI1 [PMID 15336539, 16968895, 19100828, 23563754, 25953102, 29486283]; MSL3B [PMID 11972053, 19341753, 32406909]; MSMP [PMID 11972053, 19341753, 32406909]; MSN [PMID 11972053, 19341753, 32406909]; MSRA [PMID 11972053, 19341753, 32406909]; MSRB1 [PMID 11972053, 19341753, 32406909]; MT-CO2 [PMID 11972053, 19341753, 32406909].
AQP9 changes the state of MT1G [PMID 15336539, 16968895, 19100828, 23563754, 25953102, 26598702]; MT1H [PMID 15336539, 16968895, 19100828, 23563754, 25953102, 26598702]; MT1JP [PMID 15336539, 16968895, 19100828, 23563754, 25953102, 26598702]; MT1X [PMID 11972053, 15336539, 16968895, 19100828, 19341753, 23563754 and 3 more]; MT2A [PMID 11972053, 15336539, 16968895, 19100828, 19341753, 23563754 and 3 more]; MT3 [PMID 15336539, 16968895, 19100828, 23563754, 25953102, 26598702]; MTAP [PMID 15336539, 16968895, 19100828, 23563754, 25953102, 26598702]; MTCL2 [PMID 11972053, 19341753, 32406909]; MTF2 [PMID 15336539, 16968895, 19100828, 23563754, 25953102, 26598702]; MTFR1 [PMID 11972053, 19341753, 32406909]; MTFR1L [PMID 15336539, 16968895, 19100828, 23563754, 25953102, 26598702]; MTFR2 [PMID 11972053, 19341753, 32406909]; MTHFD2L [PMID 11972053, 19341753, 32406909]; MTIF2 [PMID 11972053, 19341753, 32406909]; MTM1 [PMID 11972053, 19341753, 32406909]; MTMR2 [PMID 11972053, 19341753, 32406909]; MTMR6 [PMID 11972053, 19341753, 32406909]; MTMR9 [PMID 11972053, 19341753, 32406909]; MTOR [PMID 11972053, 19341753, 32406909]; MTR [PMID 11972053, 19341753, 32406909]; MTRR [PMID 11972053, 19341753, 32406909]; MTURN [PMID 11972053, 19341753, 32406909]; MTX2 [PMID 11972053, 19341753, 32406909]; MXD1 [PMID 11972053, 19341753, 32406909]; MXI1 [PMID 11972053, 19341753, 32406909].
AQP9 changes the state of MYBPH [PMID 15336539, 16968895, 19100828, 23563754, 25953102, 26598702]; MYC [PMID 15336539, 15761015, 16968895, 19100828, 19408305, 23563754 and 1 more]; MYCBP2 [PMID 11972053, 19341753, 32406909]; MYCT1 [PMID 11972053, 19341753, 32406909]; MYH10 [PMID 11972053, 19341753, 32406909]; MYH14 [PMID 11972053, 19341753, 32406909]; MYH3 [PMID 11972053, 19341753, 32406909]; MYL12A [PMID 11972053, 19341753, 32406909]; MYL6 [PMID 11972053, 19341753, 32406909]; MYL6B [PMID 11972053, 19341753, 32406909]; MYO10 [PMID 11972053, 19341753, 32406909]; MYO1E [PMID 11972053, 19341753, 32406909]; MYO5A [PMID 11972053, 19341753, 32406909]; MYO5C [PMID 11972053, 19341753, 32406909]; MYO9A [PMID 11972053, 19341753, 32406909]; MYO9B [PMID 11972053, 19341753, 32406909]; MYOF [PMID 11972053, 19341753, 32406909]; MYORG [PMID 11972053, 19341753, 32406909]; N4BP1 [PMID 11972053, 19341753, 32406909]; NAA10 [PMID 11972053, 19341753, 32406909]; NAA20 [PMID 11972053, 19341753, 32406909]; NAA25 [PMID 11972053, 19341753, 32406909]; NABP1 [PMID 15336539, 16968895, 19100828, 23563754, 25953102, 26598702]; NACA [PMID 11972053, 19341753, 32406909]; NANP [PMID 15336539, 16968895, 19100828, 23563754, 25953102, 26598702].
AQP9 changes the state of NANS [PMID 11972053, 15336539, 16968895, 19100828, 19341753, 23563754 and 3 more]; NAP1L1 [PMID 11972053, 19341753, 32406909]; NAPB [PMID 15336539, 16968895, 19100828, 23563754, 25953102, 26598702]; NAPG [PMID 15336539, 16968895, 19100828, 23563754, 25953102, 26598702]; NARS1 [PMID 11972053, 19341753, 32406909]; NAV2 [PMID 11972053, 19341753, 32406909]; NAXE [PMID 11972053, 19341753, 32406909]; NBAS [PMID 11972053, 19341753, 32406909]; NBEAL1 [PMID 11972053, 19341753, 32406909]; NBPF1 [PMID 11972053, 19341753, 32406909]; NBPF4 [PMID 15336539, 16968895, 19100828, 23563754, 25953102, 26598702]; NBR1 [PMID 11972053, 19341753, 32406909]; NCAPD2 [PMID 11972053, 19341753, 32406909]; NCAPD3 [PMID 11972053, 19341753, 32406909]; NCAPG2 [PMID 11972053, 19341753, 32406909]; NCEH1 [PMID 11972053, 19341753, 32406909]; NCKAP1 [PMID 11972053, 19341753, 32406909]; NCOA2 [PMID 11972053, 15336539, 16968895, 19100828, 19131511, 19341753 and 3 more]; NCOA3 [PMID 11972053, 19341753, 32406909]; NCOA4 [PMID 11972053, 19341753, 32406909]; NCOA5 [PMID 11972053, 19341753, 32406909]; NCOA6 [PMID 11972053, 19341753, 32406909]; NCOR2 [PMID 11972053, 19341753, 32406909]; NDOR1 [PMID 15336539, 16968895, 19100828, 23563754, 25953102, 26598702]; NDUFA1 [PMID 11972053, 19341753, 32406909].
AQP9 changes the state of NDUFA10 [PMID 11972053, 19341753, 32406909]; NDUFA11 [PMID 11972053, 19341753, 32406909]; NDUFA12 [PMID 11972053, 19341753, 32406909]; NDUFA13 [PMID 11972053, 19341753, 32406909]; NDUFA2 [PMID 11972053, 19341753, 32406909]; NDUFA3 [PMID 11972053, 19341753, 32406909]; NDUFA4 [PMID 11972053, 19341753, 32406909]; NDUFA6 [PMID 11972053, 19341753, 32406909]; NDUFA8 [PMID 11972053, 19341753, 32406909]; NDUFA9 [PMID 11972053, 19341753, 32406909]; NDUFAB1 [PMID 11972053, 19341753, 32406909]; NDUFAF2 [PMID 11972053, 19341753, 32406909]; NDUFAF4 [PMID 11972053, 19341753, 32406909]; NDUFAF8 [PMID 11972053, 19341753, 32406909]; NDUFB1 [PMID 11972053, 19341753, 32406909]; NDUFB10 [PMID 11972053, 19341753, 32406909]; NDUFB11 [PMID 11972053, 19341753, 32406909]; NDUFB2 [PMID 11972053, 19341753, 32406909]; NDUFB3 [PMID 11972053, 19341753, 32406909]; NDUFB4 [PMID 11972053, 19341753, 32406909]; NDUFB5 [PMID 11972053, 19341753, 32406909]; NDUFB7 [PMID 11972053, 19341753, 32406909]; NDUFB8 [PMID 11972053, 19341753, 32406909]; NDUFB9 [PMID 11972053, 19341753, 32406909]; NDUFS1 [PMID 11972053, 19341753, 32406909].
AQP9 changes the state of NDUFS4 [PMID 11972053, 19341753, 32406909]; NDUFS5 [PMID 11972053, 19341753, 32406909]; NDUFS6 [PMID 11972053, 19341753, 32406909]; NDUFS7 [PMID 11972053, 19341753, 32406909]; NDUFV2 [PMID 11972053, 19341753, 32406909]; NECAP2 [PMID 11972053, 19341753, 32406909]; NEDD4 [PMID 11972053, 19341753, 32406909]; NEDD4L [PMID 11972053, 19341753, 32406909]; NEDD8 [PMID 11972053, 19341753, 32406909]; NEK7 [PMID 11972053, 19341753, 32406909]; NEMP1 [PMID 11972053, 19341753, 32406909]; NENF [PMID 11972053, 19341753, 32406909]; NES [PMID 11972053, 19341753, 32406909]; NEURL1 [PMID 11972053, 19341753, 32406909]; NEURL1B [PMID 11972053, 19341753, 32406909]; NF1 [PMID 11972053, 19341753, 32406909]; NFATC2 [PMID 11972053, 19341753, 32406909]; NFE2L2 [PMID 11972053, 18550526, 19341753]; NFKB1 [PMID 11972053, 15314284, 15336539, 16968895, 18418899, 19100828 and 3 more]; NFKBIZ [PMID 11972053, 19341753, 32406909]; NFU1 [PMID 11972053, 19341753, 32406909]; NFYB [PMID 11972053, 19341753, 32406909]; NGDN [PMID 11972053, 19341753, 32406909]; NHLRC2 [PMID 11972053, 19341753, 32406909]; NHP2 [PMID 11972053, 19341753, 32406909].
AQP9 changes the state of NICOL1 [PMID 11972053, 19341753, 32406909]; NIFK [PMID 11972053, 19341753, 32406909]; NIP7 [PMID 11972053, 19341753, 32406909]; NIPAL3 [PMID 11972053, 19341753, 32406909]; NIPSNAP1 [PMID 11972053, 19341753, 32406909]; NIT2 [PMID 11972053, 19341753, 32406909]; NKAP [PMID 11972053, 19341753, 32406909]; NLRP3 [PMID 15336539, 16968895, 19100828, 23563754, 25953102, 35226250]; NME2 [PMID 11972053, 19341753, 32406909]; NMNAT2 [PMID 11972053, 19341753, 32406909]; NMRAL2P [PMID 11972053, 19341753, 32406909]; NMU [PMID 11972053, 19341753, 32406909]; NOD1 [PMID 11972053, 19341753, 32406909]; NOP10 [PMID 11972053, 19341753, 32406909]; NOPCHAP1 [PMID 11972053, 19341753, 32406909]; NOTCH1 [PMID 11972053, 19341753, 32406909]; NOTCH2 [PMID 11972053, 19341753, 32406909]; NPAS3 [PMID 11972053, 19341753, 32406909]; NPC2 [PMID 11972053, 19341753, 32406909]; NPEPPS [PMID 11972053, 19341753, 32406909]; NPHP4 [PMID 15336539, 16968895, 19100828, 23563754, 25953102, 26598702]; NPLOC4 [PMID 15336539, 16968895, 19100828, 23563754, 25953102, 26598702]; NPM3 [PMID 11972053, 19341753, 32406909]; NQO1 [PMID 11972053, 19341753, 32406909]; NR1D1 [PMID 11972053, 19341753, 32406909].
AQP9 changes the state of NR1D2 [PMID 11972053, 19341753, 32406909]; NR2C2 [PMID 11972053, 19341753, 32406909]; NR3C1 [PMID 2298732, 11972053, 15336539, 16968895, 17081986, 19100828 and 5 more]; NRBF2 [PMID 11972053, 19341753, 32406909]; NRIP1 [PMID 11972053, 19341753, 32406909]; NSD1 [PMID 11972053, 19341753, 32406909]; NSD2 [PMID 11972053, 19341753, 32406909]; NSDHL [PMID 15336539, 16968895, 19100828, 23563754, 25953102, 26598702]; NSF [PMID 11972053, 19341753, 32406909]; NSMAF [PMID 11972053, 19341753, 32406909]; NSMCE1 [PMID 11972053, 19341753, 32406909]; NSMCE2 [PMID 11972053, 19341753, 32406909]; NSMCE4A [PMID 11972053, 19341753, 32406909]; NT5C3A [PMID 11972053, 19341753, 32406909]; NT5C3B [PMID 11972053, 19341753, 32406909]; NT5E [PMID 11972053, 19341753, 32406909]; NTAQ1 [PMID 15336539, 16968895, 19100828, 23563754, 25953102, 26598702]; NTN4 [PMID 11972053, 19341753, 32406909]; NTPCR [PMID 11972053, 19341753, 32406909]; NUBP1 [PMID 15336539, 16968895, 19100828, 23563754, 25953102, 26598702]; NUCKS1 [PMID 11972053, 19341753, 32406909]; NUDT1 [PMID 11972053, 19341753, 32406909]; NUDT10 [PMID 15336539, 16968895, 19100828, 23563754, 25953102, 26598702]; NUDT11 [PMID 11972053, 19341753, 32406909]; NUDT12 [PMID 15336539, 16968895, 19100828, 23563754, 25953102, 26598702].
AQP9 changes the state of NUDT21 [PMID 11972053, 19341753, 32406909]; NUDT22 [PMID 11972053, 19341753, 32406909]; NUDT4 [PMID 15336539, 16968895, 19100828, 23563754, 25953102, 26598702]; NUDT5 [PMID 11972053, 19341753, 32406909]; NUF2 [PMID 11972053, 19341753, 32406909]; NUMB [PMID 11972053, 19341753, 32406909]; NUP133 [PMID 11972053, 19341753, 32406909]; NUP155 [PMID 11972053, 19341753, 32406909]; NUP160 [PMID 11972053, 19341753, 32406909]; NUP188 [PMID 11972053, 19341753, 32406909]; NUP205 [PMID 11972053, 19341753, 32406909]; NUP37 [PMID 11972053, 19341753, 32406909]; NUP54 [PMID 11972053, 19341753, 32406909]; NUP58 [PMID 11972053, 19341753, 32406909]; NUP93 [PMID 11972053, 19341753, 32406909]; NUP98 [PMID 11972053, 19341753, 32406909]; NUPR1 [PMID 11972053, 19341753, 32406909]; OAS1 [PMID 11972053, 19341753, 32406909]; OAS3 [PMID 11972053, 19341753, 32406909]; OAZ1 [PMID 11972053, 19341753, 32406909]; OAZ2 [PMID 11972053, 19341753, 32406909]; OBSCN [PMID 11972053, 19341753, 32406909]; OCEL1 [PMID 11972053, 19341753, 32406909]; OCIAD2 [PMID 11972053, 19341753, 32406909]; ODC1 [PMID 15336539, 16968895, 19100828, 23563754, 25953102, 26598702].
AQP9 changes the state of OGDH [PMID 11972053, 19341753, 32406909]; OLA1 [PMID 11972053, 19341753, 32406909]; OLIG2 [PMID 15336539, 16968895, 19100828, 23563754, 25953102, 26598702]; OPA1 [PMID 11972053, 19341753, 32406909]; OPHN1 [PMID 11972053, 19341753, 32406909]; OPTN [PMID 15336539, 16968895, 19100828, 23563754, 25953102, 26598702]; ORC6 [PMID 11972053, 19341753, 32406909]; OSBPL10 [PMID 11972053, 19341753, 32406909]; OSBPL8 [PMID 11972053, 19341753, 32406909]; OSGEP [PMID 11972053, 19341753, 32406909]; OSGEPL1 [PMID 11972053, 19341753, 32406909]; OST4 [PMID 11972053, 19341753, 32406909]; OTUD7B [PMID 11972053, 19341753, 32406909]; OVOL2 [PMID 15336539, 16968895, 19100828, 23563754, 25953102, 26598702]; OXNAD1 [PMID 11972053, 19341753, 32406909]; OXSR1 [PMID 11972053, 19341753, 32406909]; P4HA1 [PMID 11972053, 19341753, 32406909]; PA2G4 [PMID 11972053, 19341753, 32406909]; PABPC4 [PMID 15336539, 16968895, 19100828, 23563754, 25953102, 26598702]; PACC1 [PMID 11972053, 19341753, 32406909]; PACS1 [PMID 11972053, 19341753, 32406909]; PACSIN2 [PMID 15336539, 16968895, 19100828, 23563754, 25953102, 26598702]; PADI2 [PMID 11972053, 19341753, 32406909]; PAICS [PMID 11972053, 19341753, 32406909]; PAK2 [PMID 15336539, 16968895, 19100828, 23563754, 25953102, 26598702].
AQP9 changes the state of PALM2AKAP2 [PMID 11972053, 19341753, 32406909]; PALS1 [PMID 11972053, 19341753, 32406909]; PAPOLG [PMID 11972053, 19341753, 32406909]; PAPSS1 [PMID 11972053, 15065880, 19341753, 28798983, 32406909]; PAPSS2 [PMID 11972053, 19341753, 32406909]; PARD3 [PMID 11972053, 19341753, 32406909]; PARK7 [PMID 11972053, 19341753, 32406909]; PARP1 [PMID 10382944, 10477740, 10648417, 10850458, 11146441, 11739184 and 61 more]; PARP4 [PMID 11972053, 19341753, 32406909]; PARP9 [PMID 11972053, 19341753, 32406909]; PARPBP [PMID 11972053, 19341753, 32406909]; PAX6 [PMID 11972053, 19341753, 32406909]; PBDC1 [PMID 11972053, 19341753, 32406909]; PC [PMID 11972053, 19341753, 32406909]; PCBD1 [PMID 11972053, 19341753, 32406909]; PCBP1 [PMID 11972053, 15336539, 16968895, 19100828, 19341753, 23563754 and 3 more]; PCBP2 [PMID 11972053, 15336539, 16968895, 19100828, 19341753, 23563754 and 3 more]; PCCA [PMID 11972053, 19341753, 32406909]; PCCB [PMID 11972053, 19341753, 32406909]; PCDH10 [PMID 11972053, 19341753, 32406909]; PCDH17 [PMID 15336539, 16968895, 19100828, 23563754, 25953102, 26598702]; PCGF1 [PMID 11972053, 19341753, 32406909]; PCGF3 [PMID 11972053, 19341753, 32406909]; PCK2 [PMID 11972053, 19341753, 32406909]; PCLAF [PMID 11972053, 19341753, 32406909].
AQP9 changes the state of PCM1 [PMID 11972053, 19341753, 32406909]; PCMT1 [PMID 11972053, 19341753, 32406909]; PCNA [PMID 11972053, 19341753, 32406909]; PCNP [PMID 11972053, 19341753, 32406909]; PCNT [PMID 11972053, 19341753, 32406909]; PCNX1 [PMID 11972053, 19341753, 32406909]; PCSK7 [PMID 15336539, 16968895, 19100828, 23563754, 25953102, 26598702]; PDCD10 [PMID 11972053, 19341753, 32406909]; PDCD2 [PMID 15336539, 16968895, 19100828, 23563754, 25953102, 26598702]; PDCD4 [PMID 11972053, 19341753, 32406909]; PDCD5 [PMID 11972053, 19341753, 32406909]; PDCD6 [PMID 11972053, 19341753, 32406909]; PDHA1 [PMID 11972053, 19341753, 32406909]; PDHB [PMID 11972053, 19341753, 32406909]; PDHX [PMID 11972053, 19341753, 32406909]; PDIA4 [PMID 11972053, 19341753, 32406909]; PDPK1 [PMID 11972053, 19341753, 32406909]; PDPR [PMID 11972053, 19341753, 32406909]; PDS5A [PMID 11972053, 19341753, 32406909]; PDSS2 [PMID 11972053, 19341753, 32406909]; PDZD2 [PMID 11972053, 19341753, 32406909]; PDZD8 [PMID 11972053, 19341753, 32406909]; PEAR1 [PMID 11972053, 19341753, 32406909]; PEBP1 [PMID 11972053, 19341753, 32406909]; PECAM1 [PMID 11972053, 19341753, 32406909].
AQP9 changes the state of PEMT [PMID 11972053, 19341753, 32406909]; PER3 [PMID 11972053, 19341753, 32406909]; PERP [PMID 11972053, 19341753, 32406909]; PEX5L [PMID 11972053, 19341753, 32406909]; PFAS [PMID 11972053, 19341753, 32406909]; PFDN2 [PMID 11972053, 19341753, 32406909]; PFDN4 [PMID 11972053, 19341753, 32406909]; PFDN5 [PMID 11972053, 19341753, 32406909]; PFDN6 [PMID 11972053, 19341753, 32406909]; PFKFB2 [PMID 11972053, 19341753, 32406909]; PFN1 [PMID 11972053, 19341753, 32406909]; PFN2 [PMID 15336539, 16968895, 19100828, 23563754, 25953102, 26598702]; PFN4 [PMID 15336539, 16968895, 19100828, 23563754, 25953102, 26598702]; PGD [PMID 15336539, 16968895, 19100828, 23563754, 25953102, 26598702]; PGK1 [PMID 11972053, 15336539, 16968895, 19100828, 19341753, 23563754 and 3 more]; PGM1 [PMID 15336539, 16968895, 19100828, 23563754, 25953102, 26598702]; PGM3 [PMID 15336539, 16968895, 19100828, 23563754, 25953102, 26598702]; PGRMC1 [PMID 11972053, 19341753, 32406909]; PHACTR2 [PMID 11972053, 19341753, 32406909]; PHACTR4 [PMID 11972053, 19341753, 32406909]; PHAX [PMID 11972053, 19341753, 32406909]; PHB1 [PMID 11972053, 15336539, 16968895, 19100828, 19341753, 23563754 and 3 more]; PHB2 [PMID 11972053, 19341753, 32406909]; PHC3 [PMID 11972053, 19341753, 32406909]; PHF19 [PMID 11972053, 19341753, 32406909].